MNXR204469: reaction in the MetaNetX namespace

Reaction: ceramide 1-phosphate(2-) [side 1] = ceramide 1-phosphate(2-) [side 2]
Mass and charge balanced. Transport between compartments.
Compounds:
- ceramide 1-phosphate(2-) (MNXM1563939; vmhM:crmp_hs), C19H35NO6P*, charge -2, SMILES [*]C(=O)N[C@@H](COP(=O)([O-])[O-])[C@H](O)/C=C/CCCCCCCCCCCCC

The same reaction in each source database:
- VMH CRMPte: ceramide 1-phosphate(2-) [cytosol] => ceramide 1-phosphate(2-) [extracellular]
